Pantothenate and CoA biosynthesis in an unnamed organism
Subsystem of hp26695 (BioModels MODEL2404260001), a genome-scale metabolic model of an unnamed organism. It holds 11 reactions and 8 genes.
The model assigns no subsystems; reactions are grouped by the KEGG pathway of their KEGG reaction, so a group may be only a fragment of its pathway.

1. Aspartate 1-decarboxylase (ASP1DC), EC 4.1.1.11, 4.1.1.15
   L-Aspartate + H+ -> Beta-Alanine + CO2  (cytosol)
   Genes: panD

2. Pantothenate synthase (PANTS), EC 6.3.2.1
   Beta-Alanine + ATP C10H12N5O13P3 + (R)-Pantoate -> AMP + 2 H+ + (R)-Pantothenate + Diphosphate  (cytosol)
   Genes: panC

3. Pantothenate kinase (PNTK), EC 2.7.1.33
   (R)-Pantothenate + ATP C10H12N5O13P3 -> D-4'-Phosphopantothenate + ADP C10H12N5O10P2 + H+  (cytosol)
   Genes: coaX

4. Phosphopantothenate-cysteine ligase (PPNCL2), EC 6.3.2.5
   D-4'-Phosphopantothenate + CTP C9H12N3O14P3 + L-Cysteine -> N-((R)-4-Phosphopantothenoyl)-L-cysteine + CMP + 2 H+ + Diphosphate  (cytosol)
   Genes: coaBC

5. Phosphopantothenoylcysteine decarboxylase (PPCDC), EC 4.1.1.36
   N-((R)-4-Phosphopantothenoyl)-L-cysteine + H+ -> Pantetheine 4'-phosphate + CO2  (cytosol)
   Genes: coaBC

6. Pantetheine-phosphate adenylyltransferase (PTPATi), EC 2.7.7.3
   ATP C10H12N5O13P3 + Pantetheine 4'-phosphate -> Dephospho-CoA + Diphosphate  (cytosol)
   Genes: coaD

7. Dephospho-CoA kinase (DPCOAK), EC 2.7.1.24
   Dephospho-CoA + ATP C10H12N5O13P3 -> ADP C10H12N5O10P2 + CoA + H+  (cytosol)
   Genes: coaE

8. Pyrophasphatase (dephospho-CoA) (DPCOAPP), EC 3.6.1.9
   Dephospho-CoA + H2O <-> AMP + 2 H+ + Pantetheine 4'-phosphate  (cytosol)

9. Valine transaminase (VALTA), EC 2.6.1.42, 2.6.1.6
   2-Oxoglutarate + L-Valine -> 3-Methyl-2-oxobutanoate + L-Glutamate  (cytosol)
   Genes: ilvE

10. 3-methyl-2-oxobutanoate hydroxymethyltransferase (MOHMT), EC 2.1.2.11
   3-Methyl-2-oxobutanoate + H2O + 5,10-Methylenetetrahydrofolate <-> 2-Dehydropantoate + 5,6,7,8-Tetrahydrofolate  (cytosol)
   Genes: panB

11. 2-dehydropantoate 2-reductase (DPR), EC 1.1.1.169
   2-Dehydropantoate + H+ + NADPH -> (R)-Pantoate + NADP+  (cytosol)

Genes: panD, coaE, panB, coaX, coaBC, panC, coaD, ilvE